Ligand: Dihomo-gamma-linolenic acid
Organism: Mus musculus

Receptors in cell-cell communication lists:
1. Slc27a5 (Long-chain fatty acid transport protein 5): listed by MEBOCOST; metabolite transporter